Molecular pathway for microsatellite instability+ gastric cancer
An updated review of gastric cancer in the next-generation sequencing era: Insights from bench to bedside and vice versa. Hiroyuki Yamamoto, et al. World J Gastroenterol. 2014 Apr 14;20(14):3927-3937. PMC3983448, F2

Molecular pathway for microsatellite instability+ gastric cancer. The model for the carcinogenesis of microsatellite instability (MSI)+ gastric cancer is presented. CIMP: CpG island methylator phenotype.

Automatic matches of the figure's words to Homo sapiens gene names (unchecked): MLH1, HDAC2, XPO5, TARBP2, BAX, ARID1A, PIK3CA
